Glycan: Fuc-Lc4Cer
KEGG glycan G00046
Also called: III4-a-Fuc-Lc4Cer; Lea glycolipid; (Gal)2 (Glc)1 (GlcNAc)1 (LFuc)1 (Cer)1

## Properties
  Mass: 835.8 (Cer)
  Composition: (Gal)2 (Glc)1 (GlcNAc)1 (LFuc)1 (Cer)1

## Pathways
  Glycosphingolipid biosynthesis - lacto and neolacto series (map00601)
  Metabolic pathways (map01100)

## Networks
  Blood group carbohydrate antigen biosynthesis (nt06035)

## Classification
  Lipids > SP  Sphingolipids > SP05 Neutral glycosphingolipids > SP0504 Galbeta1-3GlcNAcbeta1-3Galbeta1-4Glc- (Lacto series)
  Blood groups and carbohydrate antigens [br08110.html] > Lewis blood group
  Glycan epitopes [br08111.html]

## Comment
  Same as: C22470

## References
  Larson G et al. Degradation of human intestinal glycosphingolipids by extracellular glycosidases from mucin-degrading bacteria of the human fecal flora. J Biol Chem 263:10790-8 (1988) PMID:3392043
  Henry S et al. Structural and immunochemical identification of Le(a), Le(b), H type 1, and related glycolipids in small intestinal mucosa of a group O Le(a-b-) nonsecretor. Glycoconj J 14:209-23 (1997) PMID:9111138
  Holmes EH et al. Synthesis of type 1 and 2 lacto series glycolipid antigens in human colonic adenocarcinoma and derived cell lines is due to activation of a normally unexpressed beta 1----3N-acetylglucosaminyltransferase. J Biol Chem 262:15649-58 (1987) PMID:2960671
